NMT1
Type: protein
Organism: Homo sapiens
Identifier: P30419
Protein name: Glycylpeptide N-tetradecanoyltransferase 1

Curated causal relations that act on it:
FYN (Tyrosine-protein kinase Fyn) acts, with unknown effect, on NMT1 by phosphorylation at Tyr180 (YTLLNENyVEDDDNM).
  Evidence (PMID 11594778; in vitro): Human NMT was found to be phosphorylated by non-receptor tyrosine kinase family members of Lyn, Fyn and Lck. Tyr100 is the principle phosphorylation site on hNMT for Lyn and Fyn. The significance of a phosphorylation-dependent interaction between NMT and a tyrosine kinase is not known at present.

LYN (Tyrosine-protein kinase Lyn) acts, with unknown effect, on NMT1 by phosphorylation at Tyr180 (YTLLNENyVEDDDNM).
  Evidence (PMID 11594778; in vitro): Human NMT was found to be phosphorylated by non-receptor tyrosine kinase family members of Lyn. a site-directed mutagenesis study indicated that substitution of tyrosine 100 with phenylalanine served NMT as a poor substrate for the Lyn kinase.